Angiotensin-2
Type: protein
Organism: Homo sapiens
Identifier: P01019-PRO_0000032458
Protein name: Angiotensinogen

Targets:
- Angiotensin-2 up-regulates the activity of AGTR1 by binding. PMID 32201502
- Angiotensin-2 up-regulates the activity of AGTR2 by binding. PMID 32201502